EC 3.4.24.24: gelatinase A (BRENDA) (part 3 of 7)
Reaction: Cleavage of gelatin type I and collagen types IV, V, VII, X. Cleaves the collagen-like sequence Pro-Gln-Gly-/-Ile-Ala-Gly-Gln

Metals and ions:
- no activity with Fe2+, Co2+, Cu2+, Mn2+ or Mg2+; Apostichopus japonicus [Yan 2018]
- no or poor activation by Zn2+, Mn2+, Mg2+, Cu2+, Fe2+, or Co2+; Cyprinus carpio [Wang 2014]
- Ba2+ (activates); Cyprinus carpio [Wang 2014]
- Ba2+ (can only partially complement Ca2+ for enzyme activity); Apostichopus japonicus [Yan 2018]
- Ca2+; Rattus norvegicus, Homo sapiens, Gallus gallus, Canis lupus familiaris [Mountain 2007, Monaco 2007, Xu 2007, Zhao 2007, Hwang 2006, Sariahmetoglu 2007, Bogusiewicz 2007, Higashi 2008, Jin 2007, Nakaichi 2007]
- Ca2+ (4-bladed beta-propeller protein in which the 4 blades are arranged around a channel-like opening in which Ca2+ and a Na+Cl- ion pair are bound); Homo sapiens [Libson 1995]
- Ca2+ (Ca2+ is required for optimal gelatinolytic activity, binding structure, overview); Apostichopus japonicus [Yan 2018]
- Ca2+ (Ca2+is essential for homodimerization of enzyme MMP-2, analysis, detailed overview); Homo sapiens [Koo 2012]
- Ca2+ (active site requires calcium ions); Homo sapiens [Cheng 2003]
- Ca2+ (dependent on); Homo sapiens [Mazzoni 2007]
- Ca2+ (divalent metal ion Ca2+ is absolutely necessary for the gelatinolytic activity, suggesting a calcium-dependent metalloproteinase); Cyprinus carpio [Wang 2014]
- Ca2+ (essential for gelatinase activity, no gelatinase activity at 1 mM Ca2+); Homo sapiens [Ren 2019]
- Ca2+ (hemopexin-like domain requires Ca2+ for fibronectin and heparin binding); Homo sapiens [Wallon 1997]
- Ca2+ (required); Meriones unguiculatus, Rattus norvegicus, Homo sapiens [Santos 2011, Ren 2019, Nishihama 2018, Nicolai 2017]
- Ca2+ (required for activity); Homo sapiens [Nejima 2017, Jana 2016]
- Ca2+ (required, gelatinase A synthetic 19000 MW catalytic domain); Homo sapiens [Ye 1995]
- Ca2+ (required, optimal concentration 10 mM); Bos taurus [Das 2004]
- NaCl (4-bladed beta-propeller protein in which the 4 blades are arranged around a channel-like opening in which Ca2+ and a Na+Cl- ion pair are bound); Homo sapiens [Libson 1995]
- Zn2+; Homo sapiens, Rattus norvegicus [Moroy 2007, Zhao 2007, Bogusiewicz 2007]
- Zn2+ (a catalytic zinc ion bound in the active site); Homo sapiens [Koo 2012]
- Zn2+ (a zinc-dependent metalloprotease); Homo sapiens [Baez 2019, Nicolai 2017]
- Zn2+ (a zinc-endopeptidase); Homo sapiens [Sariahmetoglu 2007]
- Zn2+ (active site requires zinc ions); Homo sapiens [Cheng 2003]
- Zn2+ (dependent on); Homo sapiens [Mazzoni 2007, Koo 2010]
- Zn2+ (dependent on, binding structure, overview, can only partially complement Ca2+ for enzyme activity); Apostichopus japonicus [Yan 2018]
- Zn2+ (metalloproteinase); Gallus gallus, Homo sapiens [Lesniak-Walentyn 2016, Nishihama 2018]
- Zn2+ (required, gelatinase A synthetic 19000 MW catalytic domain, inhibition at high concentration); Homo sapiens [Ye 1995]
- Zn2+ (required, metalloprotease); Meriones unguiculatus [Santos 2011]
- Zn2+ (structural zinc ion); Homo sapiens [Wallon 1997]
- Zn2+ (zinc metalloprotease); Homo sapiens, Rattus norvegicus [Ren 2019, Nejima 2017, Jana 2016]
- Zn2+ (zinc-dependent); Homo sapiens [Feng 2002]
- Zn2+ (zinc-dependent endopeptidase); Homo sapiens [Kleifeld 2001]
- Zn2+ (zinc-dependent gelatinase); Homo sapiens [Rosenblum 2003]
- Zn2+ (zinc-dependent metalloproteinase); Homo sapiens [Bigg 1997, Abu Bakar 2019]
- Zn2+ dependent on; Canis lupus familiaris [Nakaichi 2007]

Activators (+):
- a complex formed by MT1-MMP, TIMP-2, and MMP-2 and located at the cell surface, is involved in MMP-2 activation, overview; Mus musculus [Wu 2007]
- activation of pro-MMP-2 by 4-aminophenylmercuric acetate; Homo sapiens [Moroy 2007]
- heparan sulfate is required for thrombin-mediated activation of pro-MMP-2 by binding to thrombin, presumably through conformational changes at the active site of the enzyme. Homodimerization of the enzyme enhances thrombin-mediated activation of pro-MMP-2. Enzyme residue Cys102 plays a role in inhibition of catalytic activity through a cysteine-zinc ion pairing, this pairing is disrupted by the intermolecular disulfide bond in the MMP-2 homodimer, resulting in enzyme activation. Disruption of the cysteine-zinc ion pairing by homodimerization of MMP-2 opens the active site, but it may accommodate only small peptide substrates. Thus, MMP-2 propeptide processing is a prerequisite to gain its proteolytic activity against large substrates, including gelatin; Homo sapiens [Koo 2012]
- implantation of 9L glioma cells into brain increases the expression of MMP-2, overview; Rattus norvegicus [Zhao 2007]
- interaction of the zymogen with fetuin or asialofetuin results in cleavage to lower MW forms and activation; Homo sapiens [Ochieng 1995]
- involvement of MT1MMP and TIMP-2 in MMP-2 activation during progression of endometriosis, overview; Homo sapiens [Jana 2016]
- no activation by endopeptidases (trypsin, chymotrypsin, plasmin, plasma kallikrein, thrombin, neutrophil elastase, cathepsin G, matrix metalloproteinase 3, thermolysin); Homo sapiens [Okada 1990]
- rapid activation of the zymogen by 4-aminophenylmercuric acetate; Homo sapiens, Oryctolagus cuniculus [Okada 1990, Murphy 1985]
- sonicated bacterial extract from Porphyromonas gingivalis (0.0001 mg/ml at 37°C for 18 h) activates MMP-2; Homo sapiens [Sato 2009]
- trypsin is a poor activator; Oryctolagus cuniculus [Murphy 1985]
- 4-aminophenylmercuric acetate; Homo sapiens [Lee 2002]
- aminophenylmercuric acetate; Homo sapiens [Robinet 2008]
- heparan sulfate (essential for thrombin-mediated activation of pro-MMP-2); Homo sapiens [Koo 2010]
- interleukin 1beta (increases enzyme expression and activity in cardiac microvascular endothelial cells, involvement of PKC and/or MAPK signaling cascades, overview, the activation is inhibited by 52% by Gö6976, a PKC inhibitor, at 100 nM, while inhibitors SN50 and SP600125 have no effect on the activation); Rattus norvegicus [Mountain 2007]
- membrane-type 1 matrix metalloproteinase (activity in the extracellular environment is modulated by this activator); Homo sapiens [Briknarova 1999]
- MMP-14 (MMP-14 activates MMP-2 during degeneration of invertebral disc, a major activation pathway of MMP-2 involves complex formation with MMP-14 and a tissue inhibitor of metalloproteinases-2, TIMP-2, overview); Homo sapiens [Rutges 2008]
- p-aminophenyl-mercuric acetate; Homo sapiens [Feng 2002]
- prostaglandin E2 (PGE2, significantly increases MMP-2 activity as well as tube formation in endothelial cells. The PGE2-mediated elevation of MMP-2 activity is associated with the pro-angiogenic responses); Homo sapiens [Jana 2016]
- syndecan-1 (expression of syndecan-1 increases thrombin-mediated activation of pro-MMP-2 in K562 cells); Homo sapiens [Koo 2010]
- thrombin (dependent on, molecular mechanisms underlying thrombin-mediated MMP-2 activation, overview. Interaction of MMP-2 with exosites 1 and 2 of thrombin is crucial for thrombin- mediated MMP-2 degradation, and inhibition of this interaction by heparan sulfate or hirudin fragment results in a decrease in MMP-2 degradation, interaction between exosite 1 and hemopexin-like domain of MMP-2); Homo sapiens [Koo 2010]

Inhibitors (-):
- CBD123 decreases active MMP-2 levels in HT-1080 cells, but only marginally the content of pro-MMP-2, overview; Homo sapiens [Robinet 2008]
- Ficus deltoidea leaf extract inhibits matrix metalloproteinase-2, 8 and 9, molecular docking, molecular dynamics, molecular dynamic simulation analysis, overview. Computational docking analysis reveals that vitexin and isovitexin binds to the active site of the three tested MMPs; Homo sapiens [Abu Bakar 2019]
- PMSF, benzamidine, E-64, and pepstatin A are poor inhibitors; Cyprinus carpio [Wang 2014]
- allyl isothiocyanate and N-acetylcysteinyl-allyl isothiocyanate downregulate MMP-2 expression in SK-Hep1 hepatoma cells, as well as adhesion, invasion, and migration, overview; Homo sapiens [Hwang 2006]
- calreticulin-deficient null mice embryos show increased MMP-2 expression and activity, phosphatidylinositol 3 kinase inhibitor decreases the MMP-2 expression, overview; Mus musculus [Wu 2007]
- dithiothreitol does not interfere with heparin binding; Homo sapiens [Wallon 1997]
- enzyme residue Cys102 plays a role in inhibition of catalytic activity through a cysteine-zinc ion pairing, this pairing is disrupted by the intermolecular disulfide bond in the MMP-2 homodimer, resulting in enzyme activation. Disruption of the cysteine-zinc ion pairing by homodimerization of MMP-2 opens the active site, but it may accommodate only small peptide substrates. Thus, MMP-2 propeptide processing is a prerequisite to gain its proteolytic activity against large substrates, including gelatin; Homo sapiens [Koo 2012]
- inhibition of MMP-2 gelatinolysis by targeting exodomain-substrate interactions; Homo sapiens [Xu 2007]
- inhibition potency of sulfur-containing compounds, overview; Homo sapiens, Sus scrofa [Emara 2006]
- inhibitor synthesis and molecular docking, overview; Homo sapiens [Moroy 2007]
- not: inhibitors of serine, cysteine or aspartic proteinases; Homo sapiens [Okada 1990]
- omega-3 and omega-6 fatty acids act as inhibitors of matrix metalloproteinase-2 activity. Omega-3 and omega-6 fatty acids contribute to the structure and function of the phospholipid bilayers in cellular membranes and act as precursors of lipid-mediated signaling molecules; Homo sapiens [Nicolai 2017]
- simultaneous binding of each ligand heparan sulfate and hirudin to the exosites is necessary for the complete inhibition of MMP-2 degradation by thrombin; Homo sapiens [Koo 2010]
- (2E)-3-(N-hydroxycarbamoyl)-2-(3-phenylpropylidene)propionyl-L-tryptophan-N-methylamide; Homo sapiens [Moroy 2007]
- (2E)-3-(N-hydroxycarbamoyl)-2-[(2E)-3-phenylprop-2-en-1-ylidene]propionyl-L-tryptophan-N-methylamide; Homo sapiens [Moroy 2007]
- (2E)-3-(N-hydroxycarbamoyl)-2-[(2E)-but-2-en-1-ylidene]propionyl-L-tryptophan-N-methylamide; Homo sapiens [Moroy 2007]
- (2E)-3-(N-hydroxycarbamoyl)-2-heptylidenepropionyl-L-tryptophan-N-methylamide; Homo sapiens [Moroy 2007]
- (2E)-3-(N-hydroxycarbamoyl)-2-isopropionyl-L-tryptophan-N-methylamide; Homo sapiens [Moroy 2007]
- (2R)-2-[(4-biphenylylcarbonyl)amino]-N-hydroxy-3-(1H-indol-3-yl)propionamide; Homo sapiens [Tamura 1998]
- (2R)-2-[(4-biphenylylsulfonyl)amino]-3-phenylpropionic acid; Homo sapiens [Tamura 1998]
- (2R)-2-[(4-biphenylylsulfonyl)amino]-3-phenylpropionic acid benzyl ester; Homo sapiens [Tamura 1998]
- (2R)-2-[[4-[benzenesulfonylhydrazonomethyl]benzenesulfonyl]-amino]-3-(1H-indol-3-yl)propionic acid methyl ester; Homo sapiens [Tamura 1998]
- (2R)-2-[[4-[benzenesulfonylhydrazonomethyl]benzenesulfonyl]-amino]-3-methylbutanoic acid tert-butyl ester; Homo sapiens [Tamura 1998]
- (2R)-2-[[5-(4-methoxyphenyl)thiophene-2-sulfonyl]-amino]-3-methylbutanoic acid; Homo sapiens [Tamura 1998]
- (2R)-2-[[5-(4-methoxyphenyl)thiophene-2-sulfonyl]-amino]-3-methylbutanoic acid methyl ester; Homo sapiens [Tamura 1998]
- (2R)-3-(1H-indol-3yl)-2-[[4-(phenylazo)benzenesulfonyl]amino]propionic acid; Homo sapiens [Tamura 1998]
- (2R)-3-(1H-indol-3yl)-2-[[4-[phenylaminocarbonyl]-benzenesulfonyl]amino]propionic acid benzyl ester; Homo sapiens [Tamura 1998]
- (2R)-3-methyl-2-[4-[phenoxybenzenesulfonyl]amino]butanoic acid; Homo sapiens [Tamura 1998]
- (2R)-3-methyl-2-[[4-[(4-nitrobenzoyl)-amino]benzenesulfonyl]amino]butanoic acid; Homo sapiens [Tamura 1998]
- (2R)-3-methyl-2-[[4-[(4-nitrobenzoyl)amino]benzenesulfonyl]amino]butanoic acid tert-butyl ester; Homo sapiens [Tamura 1998]
- (2R)-3-methyl-2-[[4-[2-[4-methylmercaptophenyl]-2H-tetrazol-5-yl]benzenesulfonyl]-amino]butanoic acid; Homo sapiens [Tamura 1998]
- (2R)-3-methyl-2-[[4-[2-[methylmercaptophenyl]-2H-tetrazol-5-yl]benzenesulfonyl]-amino]butanoic acid tert-butyl ester; Homo sapiens [Tamura 1998]
- (2R)-3-methyl-2-[[5-[(4-methylphenyl)ethynyl]thiophene-2-sulfonyl]-amino]butanoic acid methyl ester; Homo sapiens [Tamura 1998]
- (2R)-[(4-biphenylsulfonyl)amino]-N-hydroxy-3-phenylpropionamide; Homo sapiens [Tamura 1998]
- (2R)-N-(benzyloxy)-2-[(4-biphenylsulfonyl)amino]-3-phenylpropionamide; Homo sapiens [Tamura 1998]
- (2R)-N-hydroxy-3-methyl-2-[(4-phenoxybenzenesulfonyl)amino]butanamide; Homo sapiens [Tamura 1998]
- (4-phenoxyphenylsulfonyl)methylthiirane (selective inhibitor of MMP2); Homo sapiens [Tao 2009]
- 1,10-phenanthroline; Homo sapiens, Bos taurus, Rattus norvegicus [Okada 1990, Cheng 2003, Das 2004, Zhao 2007, Mazzoni 2007]
- 1,10-phenanthroline (a non-specific inhibitor of metalloproteinases); Homo sapiens [Falcinelli 2007]
- 1,10-phenanthroline (complete inhibition); Cyprinus carpio [Wang 2014]
- 1,4-dithiothreitol; Homo sapiens [Okada 1990]
- 2-(4-(4-[(2-thiiranylpropyl)sulfonyl]phenoxy)phenyl)acetic acid (selective inhibitor); Homo sapiens [Ikejiri 2005]
- 2-([4-[3'-(2-aminoethoxy)-2-methylbiphenyl-4-yl]piperidin-1-yl]sulfonyl)-N-hydroxy-2-methylpropanamide; Homo sapiens [Whitlock 2007]
- 2-[(4-[3'-[2-(dimethylamino)ethoxy]-2-methylbiphenyl-4-yl]piperidin-1-yl)sulfonyl]-N-hydroxy-2-methylpropanamide; Homo sapiens [Whitlock 2007]
- 2-[(4-biphenyl-4-yl-3,6-dihydropyridin-1(2H)-yl)sulfonyl]-N-hydroxyacetamide; Homo sapiens [Whitlock 2007]
- 2-[(biphenyl-4-ylsulfonyl)(isobutyl)amino]-N-hydroxyacetamide (50% inhibition at 13 nM, comparison with inhibitory effect on matrix metalloproteinases MMP-3, MMp-7, MMP-9); Homo sapiens [Rossello 2004]
- 2-[(biphenyl-4-ylsulfonyl)(isopropoxy)amino]-N-hydroxyacetamide (50% inhibition at 12 nM, comparison with inhibitory effect on matrix metalloproteinases MMP-3, MMp-7, MMP-9); Homo sapiens [Rossello 2004]
- 2-[[4-(2,3'-dimethylbiphenyl-4-yl)-3,6-dihydropyridin-1(2H)-yl]sulfonyl]-N-hydroxyacetamide; Homo sapiens [Whitlock 2007]
- 2-[[4-(2-chlorobiphenyl-4-yl)-3,6-dihydropyridin-1(2H)-yl]sulfonyl]-N-hydroxyacetamide; Homo sapiens [Whitlock 2007]
- 2-[[4-(2-ethylbiphenyl-4-yl)-3,6-dihydropyridin-1(2H)-yl]sulfonyl]-N-hydroxyacetamide; Homo sapiens [Whitlock 2007]
- 2-[[4-(2-fluorobiphenyl-4-yl)-3,6-dihydropyridin-1(2H)-yl]sulfonyl]-N-hydroxyacetamide; Homo sapiens [Whitlock 2007]
- 2-[[4-(3'-ethoxy-2-methylbiphenyl-4-yl)-3,6-dihydropyridin-1(2H)-yl]sulfonyl]-N-hydroxyacetamide; Homo sapiens [Whitlock 2007]
- 2-[[4-(3'-ethoxy-2-methylbiphenyl-4-yl)piperidin-1-yl]sulfonyl]-N-hydroxy-2-methylpropanamide; Homo sapiens [Whitlock 2007]
- 2-[[4-(3'-ethyl-2-methylbiphenyl-4-yl)-3,6-dihydropyridin-1(2H)-yl]sulfonyl]-N-hydroxyacetamide; Homo sapiens [Whitlock 2007]
- 4-(2-phenyl-2H-tetrazol-5-yl)benzenesulfonyl chloride; Homo sapiens [Tamura 1998]
- 4-(3-phenylureido) benzenesulfonyl chloride; Homo sapiens [Tamura 1998]
- 4-(4-phenoxphenylsulfonyl)butane-1,2-dithiol; Homo sapiens [Rosenblum 2003]
- 4-Aminobenzoyl-Gly-Pro-D-Leu-D-Ala-NHOH; Homo sapiens [Cheng 2003]
- 5-(4-phenoxphenylsulfonyl)pentane-1,2-dithiol; Homo sapiens [Rosenblum 2003]
- advanced glycation products (inhibit the enzyme mediated through upregulation of the advanced glycation product receptor, overview); Homo sapiens [Gao 2007]
- Ag-3340 (i.e. N-hydroxy-2,2-dimethyl-4-[(4-phenoxyphenyl)sulfonyl]thiomorpholine-3-carboxamide, 50% inhibition at 0.083 nM, comparison with inhibitory effect on matrix metalloproteinases MMP-3, MMp-7, MMP-9); Homo sapiens [Rossello 2004]
- alpha-linolenic acid; Homo sapiens [Nicolai 2017]
- alpha2 macroglobulin; Bos taurus [Das 2004]
- APP-IP-TIMP-2 inhibition evaluation and kinetics, mechanism in concanavalin A-stimulated HT1080 fibrosarcoma cells, expression of APP-IP-TIMP-2 in HT1080 cells, overview. The ten amino acid residue sequence of APP-derived MMP-2 selective inhibitory peptide (APP-IP) is added to the N-terminus of tissue inhibitors of metalloproteinase 2, TIMP-2. The APP-IP and TIMP-2 regions of the fusion protein are designed to interact with the active site and the hemopexin-like domain of MMP-2, respectively.The reactive site of the TIMP-2 region, which has broad specificity against MMPs, is blocked by the APP-IP adduct. The recombinant APP-IP-TIMP-2 shows strong inhibitory activity toward MMP-2 whereas its inhibitory activity toward MMP-1, MMP-3, MMP-7, MMP-8, MMP-9, or MT1--MMP is six orders of magnitude or more weaker. Compared with the decapeptide APP-IP, APP-IP-TIMP-2 shows a much longer half-life in cultured tumor cells; Homo sapiens [Higashi 2013]
- ascorbic acid; Sus scrofa [Emara 2006]
- batimastat (i.e. BB-94, a peptidomimetic inhibitor); Homo sapiens [Monaco 2007]
- benzyloxycarbonyl-L-Trp-OH; Homo sapiens [Cheng 2003]
- beta-amyloid precursor protein (APP); Homo sapiens [Higashi 2003]
- CGS27023A (50% inhibition at 20 nM, comparison with inhibitory effect on matrix metalloproteinases MMP-3, MMp-7, MMP-9); Homo sapiens [Rossello 2004]
- chitooligosaccharides (inhibit MMP-2 enzyme expression, decrease of the gene expression and transcriptional activity of MMP-2, and catalytic activity in primary dermal fibroblasts, chitooligosaccharides of 3-5 kDa are most effective); Homo sapiens [Kim 2006]
- curcumin (treatment of whole cell, significant inhibition of enzyme activity after 15 days with concomitant decrease in expression of membrane type-1 matrix metalloproteinase and focal adhesion kinase to almost background level); Mus musculus [Banerji 2004]
- D-tryptophan benzyl ester trifluoroacetate; Homo sapiens [Tamura 1998]
- D-tryptophan methyl ester tosylate; Homo sapiens [Tamura 1998]
- dibenzofuran-2-sulfonyl chloride; Homo sapiens [Tamura 1998]
- dimethyl sulfoxide (presence of 2% dimethyl sulfoxide disrupts interactions of enzyme with substrate and thereby reduces activity by 70%); Homo sapiens [Xu 2004]
- docosahexaenoic acid; Homo sapiens [Nicolai 2017]
- EDTA; Homo sapiens, Bos taurus [Okada 1990, Cheng 2003, Das 2004, Mazzoni 2007]
- EDTA (complete inhibition); Cyprinus carpio [Wang 2014]
- EGTA; Bos taurus [Das 2004]
- EGTA (complete inhibition); Cyprinus carpio [Wang 2014]
- endostatin; Homo sapiens [Lee 2002]
- extracellular domain of beta-amyloid peptide (the extracellular domain of beta-amyloid precursor protein contains an inhibitor against MMP-2, the inhibitor is localized within the ISYGNDALMP sequence of APP, overview); Homo sapiens [Higashi 2008]
- galardin; Homo sapiens [Cheng 2003]
- gamma-linolenic acid; Homo sapiens [Nicolai 2017]
- glycine; Homo sapiens [Okada 1990]
- GNDAMPL (APP-IP delta N3); Homo sapiens [Higashi 2003]
- GSH; Homo sapiens, Sus scrofa [Emara 2006]
- GSSG; Homo sapiens, Sus scrofa [Emara 2006]
- ilomastat; Homo sapiens [Moroy 2007]
- ilomastat (a pan-MMP inhibitor, strong inhibition); Homo sapiens [Akers 2012]
- isovitexin (interacts with enzyme residues Glu121, Leu83, Ala84, Pro140, Ile141, His120, Ala136, Leu116, Ala139, and Leu137, binding structure analysis, and modelling, overview); Homo sapiens [Abu Bakar 2019]
- ISYGADALMP (APP-IP delta N/A); Homo sapiens [Higashi 2003]
- ISYGNAALMP (APP-IP delta D/A); Homo sapiens [Higashi 2003]
- ISYGNDAAMP (APP-IP delta L/A); Homo sapiens [Higashi 2003]
- ISYGNDAL (APP-IP delta C2); Homo sapiens [Higashi 2003]
- ISYGNDALM (APP-IP delta C1); Homo sapiens [Higashi 2003]
- ISYGNDALMP (APP-derived inhibitory peptide, APP-IP, selective inhibition of MMP-2, An MMP-2 mutant, with deleted hemopexin-like domain and three fibronectin-like type II domains, and native MMP-2 showed similar affinities for APP-IP, suggesting that only the catalytic domain of MMP-2 is essential for the interaction, mutational interaction analysis, overview, inhibition of recombinant wild-type enzyme and truncated enzyme mutants, overview); Homo sapiens [Higashi 2008]
- ISYGNDALMP (synthetic decapeptide APP-IP(APP586-595)); Homo sapiens [Higashi 2003]
- ISYGNDALMPSL (APP586-597); Homo sapiens [Higashi 2003]
- ISYGNDALMPSLTETK (APP586-601); Homo sapiens [Higashi 2003]
- L-ascorbic acid; Homo sapiens [Emara 2006]
- L-cysteine; Homo sapiens, Sus scrofa [Emara 2006]
- L-histidine; Homo sapiens, Sus scrofa [Emara 2006]
- L-homocysteine; Homo sapiens, Sus scrofa [Emara 2006]
- L-methionine; Homo sapiens, Sus scrofa [Emara 2006]
- linoleic acid; Homo sapiens [Nicolai 2017]
- methyl 2-(4-(4-[(2-thiiranylpropyl)-sulfonyl]phenoxy)phenyl)acetate (mechanism-based inhibitor, selective for enzyme); Homo sapiens [Ikejiri 2005]
- molecular design of a highly selective and strong protein inhibitor against matrix metalloproteinase-2, overview; Homo sapiens [Higashi 2013]
- N-(R)-(2-(hydroxyaminocarbonyl)methyl)-4-methylpentanoyl-L-naphthylalanyl-L-alanine-2-aminoethyl amide TAPI-1; Homo sapiens [Higashi 2013]
- N-acetylcysteine; Homo sapiens, Sus scrofa [Emara 2006]
- N-hydroxy-2-([4-[2-(trifluoromethyl)biphenyl-4-yl]-3,6-dihydropyridin-1(2H)-yl]sulfonyl)acetamide; Homo sapiens [Whitlock 2007]
- N-hydroxy-2-([4-[2-methyl-3'-(trifluoromethoxy)biphenyl-4-yl]-3,6-dihydropyridin-1(2H)-yl]sulfonyl)acetamide; Homo sapiens [Whitlock 2007]
- N-hydroxy-2-([4-[3'-(2-hydroxyethoxy)-2-methylbiphenyl-4-yl]piperidin-1-yl]sulfonyl)-2-methylpropanamide; Homo sapiens [Whitlock 2007]
- N-hydroxy-2-([4-[3'-(2-methoxyethoxy)-2-methylbiphenyl-4-yl]piperidin-1-yl]sulfonyl)-2-methylpropanamide; Homo sapiens [Whitlock 2007]
- N-hydroxy-2-([4-[3'-(methoxymethyl)-2-methylbiphenyl-4-yl]-3,6-dihydropyridin-1(2H)-yl]sulfonyl)acetamide; Homo sapiens [Whitlock 2007]
- N-hydroxy-2-(isobutyl[(4-methoxyphenyl)sulfonyl]amino)acetamide (50% inhibition at 6.9 nM, comparison with inhibitory effect on matrix metalloproteinases MMP-3, MMp-7, MMP-9); Homo sapiens [Rossello 2004]
- N-hydroxy-2-[(4-[4-[6-(2-hydroxyethoxy)pyridin-2-yl]-3-methylphenyl]piperidin-1-yl)sulfonyl]-2-methylpropanamide; Homo sapiens [Whitlock 2007]
- N-hydroxy-2-[[4-(2-methylbiphenyl-4-yl)-3,6-dihydropyridin-1(2H)-yl]sulfonyl]acetamide; Homo sapiens [Whitlock 2007]
- N-hydroxy-2-[[4-(3'-methoxy-2-methylbiphenyl-4-yl)-3,6-dihydropyridin-1(2H)-yl]sulfonyl]acetamide; Homo sapiens [Whitlock 2007]
- N-hydroxy-2-methyl-2-[(4-[2-methyl-3'-[2-(methylamino)ethoxy]biphenyl-4-yl]piperidin-1-yl)sulfonyl]propanamide; Homo sapiens [Whitlock 2007]
- N-isobutyl-N-(4-methoxyphenylsulfonyl)glycyl hydroxamic acid (NNGH); Homo sapiens [Abu Bakar 2019]
- NaCl (binding to heparin and fibronectin can be disrupted by 0.3 M NaCl); Homo sapiens [Wallon 1997]
- oleic acid; Homo sapiens [Nicolai 2017]
- peptide P713 (inhibits the binding of the CBD as well as MMP-2E404A to gelatin, no inhibition of MMP-2 lacking thr CBD domain, competitively, P713 inhibits MMP-2 activities by blocking substrate access to the CBD exodomain, mechanism, overview); Homo sapiens [Xu 2007]
- procyanidin oligomers (from Japanese quince, Chaenomeles japonica, fruit inhibit activity of MMP-2); Homo sapiens [Strek 2007]
- SB-3CT (mechanism-based synthetic inhibitor); Homo sapiens [Kleifeld 2001]
- SC-74020 (hydroxamic acid inhibitor); Homo sapiens [Feng 2002]
- SDS; Homo sapiens [Okada 1990]
- Stromelysin catalytic domain inhibitors (gelatinase A synthetic 19000 MW catalytic domain); Homo sapiens [Ye 1995]
- SYGNDAMPL (APP-IP delta N1); Homo sapiens [Higashi 2003]
- ter-butyloxycarbonyl-L-Trp-OH; Homo sapiens [Cheng 2003]
- TIMP; Homo sapiens [Tamura 1998]

References:
[Okada 1990] Okada, Y.; Morodomi, T.; Enghild, J.J.; Suzuki, K.; Yasui, A.; Nakanishi, I.; Salvesen, G.; Nagase, H. Matrix metalloproteinase 2 from human rheumatoid synovial fibroblasts. Purification and activation of the precursor and enzymic properties (1990), Eur. J. Biochem., 194, 721-730.
[Murphy 1985] Murphy, G.; McAlpine, C.G.; Poll, C.T.; Reynolds, J.J. Purification and characterization of a bone metalloproteinase that degrades gelatin and types IV and V collagen (1985), Biochim. Biophys. Acta, 831, 49-58.
[Ye 1995] Ye, Q.Z.; Johnson, L.L.; Yu, A.E.; Hupe, D. Reconstructed 19 kDa catalytic domain of gelatinase A is an active proteinase (1995), Biochemistry, 34, 4702-4708.
[Libson 1995] Libson, A.M.; Gittis, A.G.; Collier, I.E.; Marmer, B.L.; Goldberg, G.I.; Lattman, E.E. Crystal structure of the haemopexin-like C-terminal domain of gelatinase A [letter] (1995), Nat. Struct. Biol., 2, 938-942.
[Ochieng 1995] Ochieng, J.; Warfield, P.; Green, B. Interactions of gelatinases with soluble and immobilized fetuin and asialofetuin (1995), Arch. Biochem. Biophys., 322, 250-255.
[Feng 2002] Feng, Y.; Likos, J.J.; Zhu, L.; Woodward, H.; Munie, G.; McDonald, J.J.; Stevens, A.M.; Howard, C.P.; De Crescenzo, G.A.; Welsch, D.; Shieh, H.S.; Stallings, W.C. Solution structure and backbone dynamics of the catalytic domain of matrix metalloproteinase-2 complexed with a hydroxamic acid inhibitor (2002), Biochim. Biophys. Acta, 1598, 10-23.
[Lee 2002] Lee, S.J.; Jang, J.W.; Kim, Y.M.; Lee, H.I.; Jeon, J.Y.; Kwon, Y.G.; Lee, S.T. Endostatin binds to the catalytic domain of matrix metalloproteinase-2 (2002), FEBS Lett., 519, 147-152.
[Bigg 1997] Bigg, H.F.; Shi, Y.E.; Liu, Y.E.; Steffensen, B.; Overall, C.M. Specific, high affinity binding of tissue inhibitor of metalloproteinases-4 (TIMP-4) to the COOH-terminal hemopexin-like domain of human gelatinase A. TIMP-4 binds progelatinase A and the COOH-terminal domain in a similar manner to TIMP-2 (1997), J. Biol. Chem., 272, 15496-15500.
[Wallon 1997] Wallon, U.M.; Overall, C.M. The hemopexin-like domain (C domain) of human gelatinase A (matrix metalloproteinase-2) requires Ca2+ for fibronectin and heparin binding. Binding properties of recombinant gelatinase A C domain to extracellular matrix and basement membrane components (1997), J. Biol. Chem., 272, 7473-7481.
[Kleifeld 2001] Kleifeld, O.; Kotra, L.P.; Gervasi, D.C.; Brown, S.; Bernardo, M.M.; Fridman, R.; Mobashery, S.; Sagi, I. X-ray absorption studies of human matrix metalloproteinase-2 (MMP-2) bound to a highly selective mechanism-based inhibitor. comparison with the latent and active forms of the enzyme (2001), J. Biol. Chem., 276, 17125-17131.
[Higashi 2003] Higashi, S.; Miyazaki, K. Identification of a region of beta-amyloid precursor protein essential for its gelatinase A inhibitory activity (2003), J. Biol. Chem., 278, 14020-14028.
[Rosenblum 2003] Rosenblum, G.; Meroueh, S.O.; Kleifeld, O.; Brown, S.; Singson, S.P.; Fridman, R.; Mobashery, S.; Sagi, I. Structural basis for potent slow binding inhibition of human matrix metalloproteinase-2 (MMP-2) (2003), J. Biol. Chem., 278, 27009-27015.
[Tamura 1998] Tamura, Y.; Watanabe, F.; Nakatani, T.; Yasui, K.; Fuji, M.; Komurasaki, T.; Tsuzuki, H.; Maekawa, R.; Yoshioka, T.; Kawada, K.; Sugita, K.; Ohtani, M. Highly selective and orally active inhibitors of type IV collagenase (MMP-9 and MMP-2): N-sulfonylamino acid derivatives (1998), J. Med. Chem., 41, 640-649.
[Cheng 2003] Cheng, D.; Shen, Q.; Nan, F.; Qian, Z.; Ye, Q.Z. Purification and characterization of catalytic domains of gelatinase A with or without fibronectin insert for high-throughput inhibitor screening (2003), Protein Expr. Purif., 27, 63-74.
[Briknarova 1999] Briknarova, K.; Grishaev, A.; Banyai, L.; Tordai, H.; Patthy, L.; Llinas, M. The second type II module from human matrix metalloproteinase 2: structure, function and dynamics (1999), Structure, 7, 1235-1245.
[Rossello 2004] Rossello, A.; Nuti, E.; Orlandini, E.; Carelli, P.; Rapposelli, S.; Macchia, M.; Minutolo, F.; Carbonaro, L.; Albini, A.; Benelli, R.; Cercignani, G.; Murphy, G.; Balsamo, A. New N-arylsulfonyl-N-alkoxyaminoacetohydroxamic acids as selective inhibitors of gelatinase A (MMP-2) (2004), Bioorg. Med. Chem., 12, 2441-2450.
[Banerji 2004] Banerji, A.; Chakrabarti, J.; Mitra, A.; Chatterjee, A. Effect of curcumin on gelatinase A (MMP-2) activity in B16F10 melanoma cells (2004), Cancer Lett., 211, 235-242.
[Ikejiri 2005] Ikejiri, M.; Bernardo, M.M.; Meroueh, S.O.; Brown, S.; Chang, M.; Fridman, R.; Mobashery, S. Design, synthesis, and evaluation of a mechanism-based inhibitor for gelatinase A (2005), J. Org. Chem., 70, 5709-5712.
[Xu 2004] Xu, X.; Wang, Y.; Lauer-Fields, J.L.; Fields, G.B.; Steffensen, B. Contributions of the MMP-2 collagen binding domain to gelatin cleavage. Substrate binding via the collagen binding domain is required for hydrolysis of gelatin but not short peptides (2004), Matrix Biol., 23, 171-181.
[Das 2004] Das, S.; Mandal, M.; Mandal, A.; Chakraborti, T.; Chakraborti, S. Identification, purification and characterization of matrix metalloproteinase-2 in bovine pulmonary artery smooth muscle plasma membrane (2004), Mol. Cell. Biochem., 258, 73-89.
[Mountain 2007] Mountain, D.J.; Singh, M.; Menon, B.; Singh, K. Interleukin-1beta increases expression and activity of matrix metalloproteinase-2 in cardiac microvascular endothelial cells: role of PKCalpha/beta1 and MAPKs (2007), Am. J. Physiol. Cell Physiol., 292, C867-C875.
[Monaco 2007] Monaco, S.; Gioia, M.; Rodriguez, J.; Fasciglione, G.F.; Di Pierro, D.; Lupidi, G.; Krippahl, L.; Marini, S.; Coletta, M. Modulation of the proteolytic activity of matrix metalloproteinase-2 (gelatinase A) on fibrinogen (2007), Biochem. J., 402, 503-513.
[Xu 2007] Xu, X.; Chen, Z.; Wang, Y.; Bonewald, L.; Steffensen, B. Inhibition of MMP-2 gelatinolysis by targeting exodomain-substrate interactions (2007), Biochem. J., 406, 147-155.
[Moroy 2007] Moroy, G.; Denhez, C.; El Mourabit, H.; Toribio, A.; Dassonville, A.; Decarme, M.; Renault, J.H.; Mirand, C.; Bellon, G.; Sapi, J.; Alix, A.J.; Hornebeck, W.; Bourguet, E. Simultaneous presence of unsaturation and long alkyl chain at P1 of Ilomastat confers selectivity for gelatinase A (MMP-2) over gelatinase B (MMP-9) inhibition as shown by molecular modelling studies (2007), Bioorg. Med. Chem., 15, 4753-4766.
[Falcinelli 2007] Falcinelli, E.; Giannini, S.; Boschetti, E.; Gresele, P. Platelets release active matrix metalloproteinase-2 in vivo in humans at a site of vascular injury: lack of inhibition by aspirin (2007), Br. J. Haematol., 138, 221-230.
[Zhao 2007] Zhao, J.X.; Yang, L.P.; Wang, Y.F.; Qin, L.P.; Liu, D.Q.; Bai, C.X.; Nan, X.; Shi, S.S.; Pei, X.J. Gelatinolytic activity of matrix metalloproteinase-2 and matrix metalloproteinase-9 in rat brain after implantation of 9L rat glioma cells (2007), Eur. J. Neurol., 14, 510-516.
[Emara 2006] Emara, M.; Cheung, P.Y. Inhibition of sulfur compounds and antioxidants on MMP-2 and -9 at the activity level found during neonatal hypoxia-reoxygenation (2006), Eur. J. Pharmacol., 544, 168-173.
[Hwang 2006] Hwang, E.S.; Lee, H.J. Allyl isothiocyanate and its N-acetylcysteine conjugate suppress metastasis via inhibition of invasion, migration, and matrix metalloproteinase-2/-9 activities in SK-Hep 1 human hepatoma cells (2006), Exp. Biol. Med. (Maywood), 231, 421-430.
[Sariahmetoglu 2007] Sariahmetoglu, M.; Crawford, B.D.; Leon, H.; Sawicka, J.; Li, L.; Ballermann, B.J.; Holmes, C.; Berthiaume, L.G.; Holt, A.; Sawicki, G.; Schulz, R. Regulation of matrix metalloproteinase-2 (MMP-2) activity by phosphorylation (2007), FASEB J., 21, 2486-2495.
[Kim 2006] Kim, M.M.; Kim, S.K. Chitooligosaccharides inhibit activation and expression of matrix metalloproteinase-2 in human dermal fibroblasts (2006), FEBS Lett., 580, 2661-2666.
[Bogusiewicz 2007] Bogusiewicz, M.; Stryjecka-Zimmer, M.; Postawski, K.; Jakimiuk, A.J.; Rechberger, T. Activity of matrix metalloproteinase-2 and -9 and contents of their tissue inhibitors in uterine leiomyoma and corresponding myometrium (2007), Gynecol. Endocrinol., 23, 541-546.
[Strek 2007] Strek, M.; Gorlach, S.; Podsedek, A.; Sosnowska, D.; Koziolkiewicz, M.; Hrabec, Z.; Hrabec, E. Procyanidin oligomers from Japanese quince (Chaenomeles japonica) fruit inhibit activity of MMP-2 and MMP-9 metalloproteinases (2007), J. Agric. Food Chem., 55, 6447-6452.
[Higashi 2008] Higashi, S.; Miyazaki, K. Identification of amino acid residues of the matrix metalloproteinase-2 essential for its selective inhibition by beta-amyloid precursor protein-derived inhibitor (2008), J. Biol. Chem., 283, 10068-10078.
[Jin 2007] Jin, E.J.; Park, K.S.; Bang, O.S.; Kang, S.S. Akt signaling regulates actin organization via modulation of MMP-2 activity during chondrogenesis of chick wing limb bud mesenchymal cells (2007), J. Cell. Biochem., 102, 252-261.
[Mazzoni 2007] Mazzoni, A.; Mannello, F.; Tay, F.R.; Tonti, G.A.; Papa, S.; Mazzotti, G.; Di Lenarda, R.; Pashley, D.H.; Breschi, L. Zymographic analysis and characterization of MMP-2 and -9 forms in human sound dentin (2007), J. Dent. Res., 86, 436-440.
[Gao 2007] Gao, L.; Kang, L.; Chen, Q.; Chen, C.; Xu, B.; Jiang, S. Advanced glycation end products inhibit production and activity of matrix metalloproteinase-2 in human umbilical vein endothelial cells (2007), J. Int. Med. Res., 35, 709-715.
[Rutges 2008] Rutges, J.; Kummer, J.; Oner, F.; Verbout, A.; Castelein, R.; Roestenburg, H.; Dhert, W.; Creemers, L. Increased MMP-2 activity during intervertebral disc degeneration is correlated to MMP-14 levels (2008), J. Pathol., 214, 523-530.
[Robinet 2008] Robinet, A.; Emonard, H.; Banyai, L.; Laronze, J.Y.; Patthy, L.; Hornebeck, W.; Bellon, G. Collagen-binding domains of gelatinase A and thrombospondin-derived peptides impede endocytic clearance of active gelatinase A and promote HT1080 fibrosarcoma cell invasion (2008), Life Sci., 82, 376-382.
[Wu 2007] Wu, M.; Massaeli, H.; Durston, M.; Mesaeli, N. Differential expression and activity of matrix metalloproteinase-2 and -9 in the calreticulin deficient cells (2007), Matrix Biol., 26, 463-472.
[Nakaichi 2007] Nakaichi, M.; Yunuki, T.; Okuda, M.; Une, S.; Taura, Y. Activity of matrix metalloproteinase-2 (MMP-2) in canine oronasal tumors (2007), Res. Vet. Sci., 82, 271-279.
[Whitlock 2007] Whitlock, G.A.; Dack. K.N.; Dickinson, R.P.; Lewis M.L A novel series of highly selective inhibitors of MMP-3 (2007), Bioorg. Med. Chem. Lett., 17, 6750-6753.
[Tao 2009] Tao, P.; Fisher, J.F.; Shi, Q.; Vreven, T.; Mobashery, S.; Schlegel, H.B. Matrix metalloproteinase 2 inhibition: combined quantum mechanics and molecular mechanics studies of the inhibition mechanism of (4-phenoxyphenylsulfonyl)methylthiirane and its oxirane analogue (2009), Biochemistry, 48, 9839-9847.
[Sato 2009] Sato, Y.; Kishi, J.; Suzuki, K.; Nakamura, H.; Hayakawa, T. Sonic extracts from a bacterium related to periapical disease activate gelatinase A and inactivate tissue inhibitor of metalloproteinases TIMP-1 and TIMP-2 (2009), Int. Endod. J., 42, 1104-1111.
[Akers 2012] Akers, W.J.; Xu, B.; Lee, H.; Sudlow, G.; Fields, G.B.; Achilefu, S.; Edwards, W.B. Detection of MMP-2 and MMP-9 activity in vivo with a triple-helical peptide optical probe (2012), Bioconjug. Chem., 23, 656-663.
[Santos 2011] Santos, F.C.; Rochel-Maia, S.S.; Fochi, R.A.; Justulin, L.A.; Santos, S.A.; Vilamaior, P.S.; Felisbino, S.L.; Goes, R.M.; Taboga, S.R. MMP-2 and MMP-9 localization and activity in the female prostate during estrous cycle (2011), Gen. Comp. Endocrinol., 173, 419-427.
[Koo 2010] Koo, B.H.; Han, J.H.; Yeom, Y.I.; Kim, D.S. Thrombin-dependent MMP-2 activity is regulated by heparan sulfate (2010), J. Biol. Chem., 285, 41270-41279.
[Koo 2012] Koo, B.; Kim, Y.; Han, J.; Kim, D. Dimerization of matrix metalloproteinase-2 (MMP-2): functional implication in MMP-2 activation (2012), J. Biol. Chem., 287, 22643-22653.
[Higashi 2013] Higashi, S.; Hirose, T.; Takeuchi, T.; Miyazaki, K. Molecular design of a highly selective and strong protein inhibitor against matrix metalloproteinase-2 (MMP-2) (2013), J. Biol. Chem., 288, 9066-9076.
[Wang 2014] Wang, C.; Zhan, C.; Cai, Q.; Du, C.; Liu, G.; Su, W.; Cao, M. Expression and characterization of common carp (Cyprinus carpio) matrix metalloproteinase-2 and its activity against type I collagen (2014), J. Biotechnol., 177, 45-52.
[Ren 2019] Ren, X.; Lamb, G.D.; Murphy, R.M. Distribution and activation of matrix metalloproteinase-2 in skeletal muscle fibers (2019), Am. J. Physiol. Cell Physiol., 317, C613-C625 .
[Nejima 2017] Nejima, D.; Zarkouna, Y.; Pujol, P.; Gammoudi, A.; Boussen, H.; Manai, M. Clinicopathologic and prognostic significance of gelatinase A in Tunisian colorectal cancer a case-control study (2017), Appl. Immunohistochem. Mol. Morphol., 25, 64-70 .
[Lesniak-Walentyn 2016] Lesniak-Walentyn, A.; Hrabia, A. Expression and localization of matrix metalloproteinases (MMP-2, -7, -9) and their tissue inhibitors (TIMP-2, -3) in the chicken oviduct during maturation (2016), Cell Tissue Res., 364, 185-197 .
[Nishihama 2018] Nishihama, K.; Yasuma, T.; Yano, Y.; D Alessandro-Gabazza, C.N.; Toda, M.; Hinneh, J.A.; Baffour Tonto, P.; Takeshita, A.; Totoki, T.; Mifuji-Moroka, R.; Kobayashi, T.; Iwasa, M.; Takei, Y.; Morser, J.; Cann, I.; Gabazza, E.C. Anti-apoptotic activity of human matrix metalloproteinase-2 attenuates diabetes mellitus (2018), Metab. Clin. Exp., 82, 88-99 .
[Baez 2019] Baez, I.B.; Sampieri, C.L.; Solano, F.C.; Martinez Cazares, M.T.; Montero, H.; Cuevas, R.Z. Activity of matrix metalloproteinase 2 and 9 isoforms in sputum samples from individuals infected with M. tuberculosis (2019), Microb. Pathog., 135, 103607 .
[Abu Bakar 2019] Abu Bakar, A.R.; Ripen, A.M.; Merican, A.F.; Mohamad, S.B. Enzymatic inhibitory activity of Ficus deltoidea leaf extract on matrix metalloproteinase-2, 8 and 9 (2019), Nat. Prod. Res., 33, 1765-1768 .
[Jana 2016] Jana, S.; Chatterjee, K.; Ray, A.K.; DasMahapatra, P.; Swarnakar, S. Regulation of matrix metalloproteinase-2 activity by COX-2-PGE2-pAKT axis promotes angiogenesis in endometriosis (2016), PLoS ONE, 11, e0163540 .
[Yan 2018] Yan, L.; Jin, T.; Chen, Y.; Zhan, C.; Zhang, L.; Weng, L.; Liu, G.; Cao, M. Characterization of a recombinant matrix metalloproteinase-2 from sea cucumber (Stichopus japonicas) and its application to prepare bioactive collagen hydrolysate (2018), Process Biochem., 72, 63-70 .
[Nicolai 2017] Nicolai, E.; Sinibaldi, F.; Sannino, G.; Lagana, G.; Basoli, F.; Licoccia, S.; Cozza, P.; Santucci, R.; Piro, M.C. Omega-3 and omega-6 fatty acids act as inhibitors of the matrix metalloproteinase-2 and matrix metalloproteinase-9 activity (2017), Protein J., 36, 278-285 .